Organism: Escherichia coli O81 (strain ED1a)

Sub-pathway: ADP-L-glycero-beta-D-manno-heptose from D-glycero-beta-D-manno-heptose 7-phosphate
Step 1 of 4: Bifunctional protein HldE, gene hldE (ECED1_3720), UniProt B7N0K1, EC 2.7.1.167, 2.7.7.70
  D-glycero-beta-D-manno-heptose 7-phosphate + ATP = D-glycero-beta-D-manno-heptose 1,7-bisphosphate + ADP + H(+) [RHEA:27473]
  D-glycero-beta-D-manno-heptose 1-phosphate + ATP + H(+) = ADP-D-glycero-beta-D-manno-heptose + diphosphate [RHEA:27465]
  Evidence for the pathway: by sequence model
Step 3 of 4: Bifunctional protein HldE, gene hldE (ECED1_3720), UniProt B7N0K1, EC 2.7.1.167, 2.7.7.70
  D-glycero-beta-D-manno-heptose 7-phosphate + ATP = D-glycero-beta-D-manno-heptose 1,7-bisphosphate + ADP + H(+) [RHEA:27473]
  D-glycero-beta-D-manno-heptose 1-phosphate + ATP + H(+) = ADP-D-glycero-beta-D-manno-heptose + diphosphate [RHEA:27465]
  Evidence for the pathway: by sequence model
Step 4 of 4: ADP-L-glycero-D-manno-heptose-6-epimerase, gene hldD (ECED1_4305), UniProt B7N1S3, EC 5.1.3.20
  ADP-D-glycero-beta-D-manno-heptose = ADP-L-glycero-beta-D-manno-heptose [RHEA:17577]
  Cofactors: NADP(+)
  Evidence for the pathway: by sequence model

Pathway: ADP-L-glycero-beta-D-manno-heptose biosynthesis (nucleotide-sugar biosynthesis) in Escherichia coli O81 (strain ED1a).
